# yjiXA

Organism: Escherichia coli K-12 MG1655
Source: RegulonDB 14.5
Location: 4587909-4589079, reverse strand
Promoter sequences: the transcription start is the capital letter

Genes in order:
1. yjiX (b4353): PF04328 family protein YjiX
2. yjiA (b4352): P-loop guanosine triphosphatase YjiA

Transcription units:
- yjiX, yjiA, from promoter yjiXp. Weak evidence.
